Relations of Homo sapiens MYO5BP2 in Comparative Toxicogenomics Database, through Pathway Commons

MYO5BP2 is affected by aflatoxin B1 [PMID 21641981]; butanal [PMID 26079696].